L-arginine biosynthesis in Corynebacterium glutamicum (strain ATCC 13032 / DSM 20300 / JCM 1318 / BCRC 11384 / CCUG 27702 / LMG 3730 / NBRC 12168 / NCIMB 10025 / NRRL B-2784 / 534)

Class: Amino-acid biosynthesis

Regulator: Arginine repressor, gene argR (Cgl1399), UniProt O85175
  Location: Cytoplasm
  Function: Regulates arginine biosynthesis genes.

Sub-pathway: L-ornithine and N-acetyl-L-glutamate from L-glutamate and N(2)-acetyl-L-ornithine (cyclic)
Step 1 of 1: Arginine biosynthesis bifunctional protein ArgJ, gene argJ (Cgl1395), UniProt Q59280, EC 2.3.1.35, 2.3.1.1
  N(2)-acetyl-L-ornithine + L-glutamate = N-acetyl-L-glutamate + L-ornithine [RHEA:15349]
  L-glutamate + acetyl-CoA = N-acetyl-L-glutamate + CoA + H(+) [RHEA:24292]
  Location: Cytoplasm
  Function: Catalyzes two activities which are involved in the cyclic version of arginine biosynthesis: the synthesis of N-acetylglutamate from glutamate and acetyl-CoA as the acetyl donor, and of ornithine by transacetylation between N(2)-acetylornithine and glutamate.
  Evidence for the pathway: by sequence model

Sub-pathway: N(2)-acetyl-L-ornithine from L-glutamate
Step 1 of 4: Arginine biosynthesis bifunctional protein ArgJ, gene argJ (Cgl1395), UniProt Q59280, EC 2.3.1.35, 2.3.1.1
  N(2)-acetyl-L-ornithine + L-glutamate = N-acetyl-L-glutamate + L-ornithine [RHEA:15349]
  L-glutamate + acetyl-CoA = N-acetyl-L-glutamate + CoA + H(+) [RHEA:24292]
  Location: Cytoplasm
  Function: Catalyzes two activities which are involved in the cyclic version of arginine biosynthesis: the synthesis of N-acetylglutamate from glutamate and acetyl-CoA as the acetyl donor, and of ornithine by transacetylation between N(2)-acetylornithine and glutamate.
  Evidence for the pathway: by sequence model
Step 2 of 4: Acetylglutamate kinase, gene argB (Cgl1396), UniProt Q59281, EC 2.7.2.8
  N-acetyl-L-glutamate + ATP = N-acetyl-L-glutamyl 5-phosphate + ADP [RHEA:14629]
  Location: Cytoplasm
  Function: Catalyzes the ATP-dependent phosphorylation of N-acetyl-L-glutamate.
  Evidence for the pathway: by sequence model
Step 3 of 4: N-acetyl-gamma-glutamyl-phosphate reductase, gene argC (Cgl1394), UniProt Q59279, EC 1.2.1.38
  N-acetyl-L-glutamate 5-semialdehyde + phosphate + NADP(+) = N-acetyl-L-glutamyl 5-phosphate + NADPH + H(+) [RHEA:21588]
  Location: Cytoplasm
  Evidence for the pathway: by sequence model
Step 4 of 4: Acetylornithine aminotransferase, gene argD (Cgl1397), UniProt Q59282, EC 2.6.1.11
  N(2)-acetyl-L-ornithine + 2-oxoglutarate = N-acetyl-L-glutamate 5-semialdehyde + L-glutamate [RHEA:18049]
  Cofactors: pyridoxal 5'-phosphate
  Location: Cytoplasm
  Evidence for the pathway: by sequence model

Sub-pathway: carbamoyl phosphate from bicarbonate
Step 1 of 1: Carbamoyl phosphate synthase small chain, gene carA (Cgl1610), UniProt P58893, EC 6.3.5.5
  hydrogencarbonate + L-glutamine + 2 ATP + H2O = carbamoyl phosphate + L-glutamate + 2 ADP + phosphate + 2 H(+) [RHEA:18633]
  L-glutamine + H2O = L-glutamate + NH4(+) [RHEA:15889]
  Evidence for the pathway: by sequence model
Step 1 of 1: Carbamoyl phosphate synthase large chain, gene carB (Cgl1609), UniProt P58939, EC 6.3.4.16, 6.3.5.5
  hydrogencarbonate + L-glutamine + 2 ATP + H2O = carbamoyl phosphate + L-glutamate + 2 ADP + phosphate + 2 H(+) [RHEA:18633]
  hydrogencarbonate + NH4(+) + 2 ATP = carbamoyl phosphate + 2 ADP + phosphate + 2 H(+) [RHEA:18029]
  Cofactors: Mg(2+), Mn(2+)
  Function: Large subunit of the glutamine-dependent carbamoyl phosphate synthetase (CPSase). CPSase catalyzes the formation of carbamoyl phosphate from the ammonia moiety of glutamine, carbonate, and phosphate donated by ATP, constituting the first step of 2 biosynthetic pathways, one leading to arginine and/or urea and the other to pyrimidine nucleotides. The large subunit (synthetase) binds the substrates ammonia (free or transferred from glutamine from the small subunit), hydrogencarbonate and ATP and carries out an ATP-coupled ligase reaction, activating hydrogencarbonate by forming carboxy phosphate which reacts with ammonia to form carbamoyl phosphate.
  Evidence for the pathway: by sequence model

Sub-pathway: L-arginine from L-ornithine and carbamoyl phosphate
Step 1 of 3: Ornithine carbamoyltransferase, gene argF (Cgl1398), UniProt Q59283, EC 2.1.3.3
  carbamoyl phosphate + L-ornithine = L-citrulline + phosphate + H(+) [RHEA:19513]
  Location: Cytoplasm
  Function: Reversibly catalyzes the transfer of the carbamoyl group from carbamoyl phosphate (CP) to the N(epsilon) atom of ornithine (ORN) to produce L-citrulline.
Step 2 of 3: Argininosuccinate synthase, gene argG (Cgl1400), UniProt O85176, EC 6.3.4.5
  L-citrulline + L-aspartate + ATP = 2-(N(omega)-L-arginino)succinate + AMP + diphosphate + H(+) [RHEA:10932]
  Location: Cytoplasm
  Evidence for the pathway: by sequence model
Step 3 of 3: Argininosuccinate lyase, gene argH (Cgl1401), UniProt O88101, EC 4.3.2.1
  2-(N(omega)-L-arginino)succinate = fumarate + L-arginine [RHEA:24020]
  Location: Cytoplasm
  Evidence for the pathway: by sequence model
